A drug

## Properties
- Formula: C27H29NO10. HCl
- Exact mass: 563.1558
- Mol weight: 563.98

## Efficacy
- Antineoplastic

## Class
- Antineoplastic
- DG01682  Anthracycline antineoplastic

Name of this drug: Esorubicin hydrochloride (USAN)
KEGG drug D04067

## Classification
- Drug groups > Antineoplastic > DG01682  Anthracycline antineoplastic

## Comment
- Anthracyclines

## Cross-references
- CAS: 63950-06-1
- PubChem: 47206024
- LigandBox: D04067
- NIKKAJI: J290.162E
